Mercaptopurine Metabolism Pathway (SMP0000609, PW000585)

Organism: Homo sapiens
Category: Metabolite Pathway / Drug Metabolism

Reactions:
1. Transport: Mercaptopurine [Cytosol] + Sodium [Cytosol] => Sodium [Extracellular Space] + Mercaptopurine [Extracellular Space]; transporter: Solute carrier family 28 member 3 (SLC28A3)
2. Transport: Sodium [Extracellular Space] + Mercaptopurine [Extracellular Space] => Mercaptopurine [Cytosol] + Sodium [Cytosol]; transporter: Sodium/nucleoside cotransporter 2 (SLC28A2)
3. Transport: Mercaptopurine [Cytosol] => Mercaptopurine [Extracellular Space]; transporter: Equilibrative nucleoside transporter 2 (SLC29A2)
4. Transport: Mercaptopurine [Cytosol] + Sodium [Cytosol] => Sodium [Extracellular Space] + Mercaptopurine [Extracellular Space]; transporter: Equilibrative nucleoside transporter 1 (SLC29A1)
5. Mercaptopurine + S-Adenosylmethionine => S-Adenosylhomocysteine + 6-Methylmercaptopurine; enzyme: Thiopurine S-methyltransferase (TPMT); EC 2.1.1.67; in Cytosol
6. Mercaptopurine => 8-Hydroxythioguanine; enzyme: Aldehyde oxidase (AOX1); in Cytosol
7. Water + Mercaptopurine + NAD => 6-thiouric acid + NADH; enzyme: Xanthine dehydrogenase/oxidase (XDH); in Peroxisome
8. Mercaptopurine + Phosphoribosyl pyrophosphate => 6-Thioinosine-5'-monophosphate; enzyme: Hypoxanthine-guanine phosphoribosyltransferase (HPRT1); EC 2.4.2.8; in Cytosol
9. 6-Thioinosine-5'-monophosphate [Cytosol] + Adenosine triphosphate [Cytosol] + Water [Cytosol] => 6-Thioinosine-5'-monophosphate [Extracellular Space] + Adenosine diphosphate [Cytosol] + Phosphate [Cytosol]; enzyme: Multidrug resistance-associated protein 5 (ABCC5) in Cell Membrane
10. 6-Thioinosine-5'-monophosphate [Cytosol] + Adenosine triphosphate [Cytosol] + Water [Cytosol] => 6-Thioinosine-5'-monophosphate [Extracellular Space] + Adenosine diphosphate [Cytosol] + Phosphate [Cytosol]; enzyme: Multidrug resistance-associated protein 4 (ABCC4) in Cell Membrane
11. 6-Thioinosine-5'-monophosphate => 6-Mercaptopurine riboside; in Cytosol
12. 6-Mercaptopurine riboside + S-Adenosylmethionine => S-Adenosylhomocysteine + 6-methylmercaptopurine riboside; enzyme: Thiopurine S-methyltransferase (TPMT); EC 2.1.1.67; in Cytoplasm
13. 6-Mercaptopurine riboside => Mercaptopurine; in Cytosol
14. NAD + 6-Thioinosine-5'-monophosphate + Water => Thioxanthine monophosphate + NADH; enzyme: Inosine-5'-monophosphate dehydrogenase 1 (IMPDH1); EC 1.1.1.205; in Cytosol
15. Thioxanthine monophosphate [Cytosol] + Adenosine triphosphate [Cytosol] + Water [Cytosol] => Thioxanthine monophosphate [Extracellular Space] + Adenosine diphosphate [Cytosol] + Phosphate [Cytosol]; enzyme: Multidrug resistance-associated protein 5 (ABCC5) in Cell Membrane
16. Thioxanthine monophosphate [Cytosol] + Adenosine triphosphate [Cytosol] + Water [Cytosol] => Thioxanthine monophosphate [Extracellular Space] + Adenosine diphosphate [Cytosol] + Phosphate [Cytosol]; enzyme: Multidrug resistance-associated protein 4 (ABCC4) in Cell Membrane
17. L-Glutamine + Adenosine triphosphate + Thioxanthine monophosphate + Water => Adenosine monophosphate + 6-Thioguanosine monophosphate + Pyrophosphate; enzyme: GMP synthase [glutamine-hydrolyzing] (GMPS); EC 6.3.5.2; in Cytosol
18. 6-Thioguanosine monophosphate [Cytosol] + Adenosine triphosphate [Cytosol] + Water [Cytosol] => 6-Thioguanosine monophosphate [Extracellular Space] + Adenosine diphosphate [Cytosol] + Phosphate [Cytosol]; enzyme: Multidrug resistance-associated protein 4 (ABCC4) in Cell Membrane
19. 6-Thioguanosine monophosphate [Cytosol] + Adenosine triphosphate [Cytosol] + Water [Cytosol] => 6-Thioguanosine monophosphate [Extracellular Space] + Adenosine diphosphate [Cytosol] + Phosphate [Cytosol]; enzyme: Multidrug resistance-associated protein 5 (ABCC5) in Cell Membrane
20. 6-Thioguanosine monophosphate => Thioguanosine 5'-diphosphate; in Cytosol
21. Thioguanosine 5'-diphosphate => Thiodeoxyguanosine 5'-diphosphate; in Cytosol
22. Thiodeoxyguanosine 5'-diphosphate => 1-phosphatidyl-1D-myo-inositol 4-phosphate; in Cytosol
23. Thioguanosine 5'-diphosphate => Thioguanosine 5'-triphosphate; in Cytosol
24. 6-Thioguanosine monophosphate + S-Adenosylmethionine => S-Adenosylhomocysteine + Methyl-thioguanosine monophosphate; enzyme: Thiopurine S-methyltransferase (TPMT); EC 2.1.1.67; in Cytosol
25. 6-Thioinosine-5'-monophosphate + S-Adenosylmethionine => S-Adenosylhomocysteine + 6-Methylthiopurine 5'-monophosphate ribonucleotide; enzyme: Thiopurine S-methyltransferase (TPMT); EC 2.1.1.67; in Cytosol
26. 6-Methylthiopurine 5'-monophosphate ribonucleotide + Adenosine triphosphate <=> Adenosine diphosphate + 6-methylmercaptopurine riboside; enzyme: Adenosine kinase (ADK); EC 2.7.1.20; in Cytoplasm

Regulation:
Inhibition (-): Methylthioinosine-5'-monophosphate Inhibition of Amidophosphoribosyltransferase; 6-Methylthiopurine 5'-monophosphate ribonucleotide [Cytosol]; Amidophosphoribosyltransferase (PPAT) [Cytosol]
Inhibition (-): Thioguanosine 5'-triphosphate Inhibition of Ras-related C3 botulinum toxin substrate 1; Ras-related C3 botulinum toxin substrate 1 (RAC1) [Cell Membrane]; Thioguanosine 5'-triphosphate [Cytosol]

Linked pathways:
Methylthioinosine-5'-monophosphate Inhibition of Amidophosphoribosyltransferase; Thioguanosine 5'-triphosphate Inhibition of Ras-related C3 botulinum toxin substrate 1

Proteins:
Equilibrative nucleoside transporter 1 (SLC29A1, Q99808); Xanthine dehydrogenase/oxidase (XDH, P47989); Aldehyde oxidase (AOX1, Q06278); Amidophosphoribosyltransferase (PPAT, Q06203); GMP synthase [glutamine-hydrolyzing] (GMPS, P49915); Hypoxanthine-guanine phosphoribosyltransferase (HPRT1, P00492); Thiopurine S-methyltransferase (TPMT, P51580); Inosine-5'-monophosphate dehydrogenase 1 (IMPDH1, P20839); Adenosine kinase (ADK, P55263); Ras-related C3 botulinum toxin substrate 1 (RAC1, P63000); Sodium/nucleoside cotransporter 2 (SLC28A2, O43868); Solute carrier family 28 member 3 (SLC28A3, Q9HAS3); Multidrug resistance-associated protein 5 (ABCC5, O15440); Multidrug resistance-associated protein 4 (ABCC4, O15439); Equilibrative nucleoside transporter 2 (SLC29A2, Q14542)

Metabolites:
1-phosphatidyl-1D-myo-inositol 4-phosphate; 6-Mercaptopurine riboside; 6-Methylmercaptopurine; 6-Methylthiopurine 5'-monophosphate ribonucleotide; 6-Thioguanosine monophosphate; 6-Thioinosine-5'-monophosphate; 6-methylmercaptopurine riboside; 6-thiouric acid; 8-Hydroxythioguanine; Adenosine diphosphate; Adenosine monophosphate; Adenosine triphosphate; L-Glutamine; Mercaptopurine; Methyl-thioguanosine monophosphate; NAD; NADH; Phosphate; Phosphoribosyl pyrophosphate; Pyrophosphate; S-Adenosylhomocysteine; S-Adenosylmethionine; Sodium; Thiodeoxyguanosine 5'-diphosphate; Thioguanosine 5'-diphosphate; Thioguanosine 5'-triphosphate; Thioxanthine monophosphate; Water

Description:
Mercaptopurine is a purine antimetabolite prodrug that exerts cytotoxic effects via three mechanisms: via incorporation of thiodeoxyguanosine triphosphate into DNA and thioguanosine triphosphate into RNA, inhibition of de novo synthesis of purine nucleotides, and inhibition of Ras-related C3 botulinum toxin substrate 1, which induces apoptosis of activated T cells. Mercaptopurine travels through the bloodstream and is transported into cells via nucleoside transporters. Mercaptopurine is then converted to thioguanosince diphosphate through a series of metabolic reactions that produces the metabolic intermediates, thioinosine 5’-monophosphate, thioxanthine monophosphate, and thioguanosine monophosphate. Thioguanosine diphosphate is then converted via a thiodeoxyguanosine diphosphate intermediate to thiodeoxyguanosine triphosphate, which is incorporated into DNA. Thioguanosine diphosphate is also converted to thioguanosine triphosphate which is incorporated into RNA. The thioguanosine triphosphate metabolite also inhibits Ras-related C3 botulinum toxin substrate 1, a plasma membrane-associated small GTPase that regulates cellular processes, inducing apoptosis in activated T cells. Finally, de novo synthesis of purine nucleotides is inhibited by the methyl-thioinosine 5’-monophosphate metabolite, which inhibits amidophosphoribosyl-transferase, the enzyme that catalyzes one of the first steps in this pathway.

References:
PMID 18506437, PMID 18685564, PMID 6300847, PMID 2341149, PMID 14702039, PMID 11875050, PMID 16384941, PMID 1969416, PMID 11110714, PMID 8089153, PMID 9453052, PMID 8644731, PMID 8316220